Curated chemical-gene interactions, Comparative Toxicogenomics Database
Organism: Homo sapiens

The compound results in decreased phosphorylation of protein:
- RPS6KB1 (PMID 16183647)

The compound results in increased expression of protein:
- TNF (PMID 7576814)

Interactions in context:
- the compound inhibits the reaction [TNF protein results in increased expression of CCL2 mRNA] (PMID 11698246)
- the compound inhibits the reaction [TNF protein results in increased expression of CCL2 protein] (PMID 11698246)
- the compound inhibits the reaction [TNF protein results in increased expression of CX3CL1 mRNA] (PMID 11698246)
- the compound inhibits the reaction [TNF protein results in increased expression of CXCL1 mRNA] (PMID 11698246)
- the compound inhibits the reaction [TNF protein results in increased expression of CXCL1 protein] (PMID 11698246)
- the compound inhibits the reaction [Mustard Gas results in increased expression of CXCL8 protein] (PMID 12083423)
- the compound inhibits the reaction [TNF protein results in increased expression of CXCL8 mRNA] (PMID 11698246)
- the compound inhibits the reaction [TNF protein results in increased expression of CXCL8 protein] (PMID 11698246)
- the compound inhibits the reaction [Cycloheximide results in increased degradation of CYP2E1 protein] (PMID 9143349)
- the compound inhibits the reaction [FGF2 protein results in increased expression of NRP1 mRNA] (PMID 16289960)
- the compound inhibits the reaction [TNF protein results in increased expression of ICAM1 mRNA] (PMID 11698246)
- the compound inhibits the reaction [TNF protein results in increased expression of ICAM1 protein] (PMID 11698246)
- the compound inhibits the reaction [IL1A protein results in increased expression of SOD2 mRNA] (PMID 7476933)
- the compound inhibits the reaction [IL1A protein results in increased expression of SOD2 protein] (PMID 7476933)
- the compound inhibits the reaction [Lipopolysaccharides results in increased expression of IRF1 protein] (PMID 11739238)
- the compound inhibits the reaction [Tetradecanoylphorbol Acetate results in increased localization of ITGAM protein] (PMID 10739673)
- the compound inhibits the reaction [Lipopolysaccharides results in increased activity of NFKB1 protein] (PMID 11739238)
- the compound inhibits the reaction [TNF protein results in increased degradation of NFKBIA protein] (PMID 11698246)
- the compound inhibits the reaction [Lipopolysaccharides results in increased activity of RELA protein] (PMID 11739238)
- oxophenylarsine inhibits the reaction [the compound results in decreased phosphorylation of RPS6KB1 protein] (PMID 16183647)
- the compound inhibits the reaction [TNF protein results in increased expression of SOD2 mRNA] (PMID 7476933)
- the compound inhibits the reaction [TNF protein results in increased expression of SOD2 protein] (PMID 7476933)
- the compound inhibits the reaction [Ethanol results in increased activity of TGM2 protein] (PMID 18295389)
- the compound inhibits the reaction [Ethanol results in increased expression of TGM2 mRNA] (PMID 18295389)
- the compound inhibits the reaction [TNF protein results in increased expression of VCAM1 mRNA] (PMID 11698246)
- the compound inhibits the reaction [TNF protein results in increased expression of VCAM1 protein] (PMID 11698246)

Effects on cell and tissue processes:
- the compound inhibits the reaction [IL1A protein results in increased positive regulation of NF-kappaB transcription factor activity], in Lung, Cell Line, Tumor (PMID 7476933)
- the compound inhibits the reaction [TNF protein results in increased positive regulation of NF-kappaB transcription factor activity], in Lung, Cell Line, Tumor (PMID 7476933)

Compound: Tosyllysine Chloromethyl Ketone (MeSH D014107)
